sodium arsenite (part 51 of 66)
Homo sapiens, Comparative Toxicogenomics Database, MeSH C017947

- [sodium arsenite affects amino acid metabolic process] which results in increased abundance of Pyrrolidonecarboxylic Acid, in Hep G2 Cells (PMID 38734222)
- [sodium arsenite affects amino acid metabolic process] which results in increased abundance of raltitrexed, in Hep G2 Cells (PMID 38734222)
- [sodium arsenite affects amino acid metabolic process] which results in increased abundance of Ritonavir, in Hep G2 Cells (PMID 38734222)
- [sodium arsenite affects amino acid metabolic process] which results in increased abundance of S-lactoylglutathione, in Hep G2 Cells (PMID 38734222)
- protocatechualdehyde inhibits the reaction [sodium arsenite results in increased AMP deaminase activity], in Erythrocytes (PMID 29732668)
- protocatechualdehyde inhibits the reaction [[sodium arsenite results in increased AMP deaminase activity] which results in increased nucleotide metabolic process], in Erythrocytes (PMID 29732668)
- sodium arsenite results in increased AMP deaminase activity, in Erythrocytes (PMID 29732668)
- [sodium arsenite results in increased AMP deaminase activity] which results in increased nucleotide metabolic process, in Erythrocytes (PMID 29732668)
- Acetylcysteine promotes the reaction [sodium arsenite results in increased antioxidant activity], in HaCaT Cells (PMID 39490166)
- sodium arsenite results in increased antioxidant activity, in HaCaT Cells (PMID 39490166)
- YTHDF2 promotes the reaction [sodium arsenite results in increased antioxidant activity], in HaCaT Cells (PMID 39490166)
- pterostilbene inhibits the reaction [sodium arsenite results in increased apoptotic body], in HaCaT Cells (PMID 31139082)
- sodium arsenite results in increased apoptotic body, in HaCaT Cells (PMID 31139082)
- sodium arsenite results in increased apoptotic chromosome condensation, in U937 Cells (PMID 28703385)
- 1 alpha-hydroxyergocalciferol promotes the reaction [sodium arsenite results in increased apoptotic process], in Lymphocytes, Cell Line, Tumor (PMID 28586017)
- 2-tert-butylhydroquinone inhibits the reaction [sodium arsenite results in increased apoptotic process], in Epithelial Cells, Cell Line (PMID 26878773)
- [[ABT-737 co-treated with Benzo(a)pyrene] co-treated with [sodium arsenite results in increased abundance of Arsenic]] results in decreased apoptotic process, in Bronchi, Cell Line, Transformed (PMID 32802178)
- ATF3 protein affects the reaction [[sodium arsenite results in increased abundance of Arsenic] which results in increased apoptotic process], in Bronchi, Epithelial Cells, Cell Line, Transformed (PMID 33921748)
- ATG5 protein affects the reaction [sodium arsenite results in increased apoptotic process], in Human Umbilical Vein Endothelial Cells, Cell Line (PMID 38678786)
- bafilomycin A1 promotes the reaction [sodium arsenite results in increased apoptotic process], in Human Umbilical Vein Endothelial Cells, Cell Line (PMID 38678786)
- [BRCA1 protein results in increased susceptibility to sodium arsenite] which results in increased apoptotic process, in Ovary, Cell Line, Tumor (PMID 37762697)
- Curcumin inhibits the reaction [sodium arsenite results in increased apoptotic process], in Keratinocytes, Cell Line, Transformed (PMID 23710286)
- daphnetin inhibits the reaction [sodium arsenite results in increased apoptotic process], in Lung, Epithelial Cells, Cell Line (PMID 30738023)
- [delphinidin results in increased susceptibility to sodium arsenite] which results in increased apoptotic process, in HL-60 Cells (PMID 30125548)
- EIF4E protein modified form inhibits the reaction [sodium arsenite results in increased apoptotic process], in Breast, Cell Line, Tumor (PMID 25923732)
- HNRNPA2B1 protein affects the reaction [sodium arsenite affects apoptotic process], in HaCaT Cells (PMID 37061066)
- IKBKB affects the reaction [sodium arsenite results in increased apoptotic process], in Prostate, Cell Line, Tumor (PMID 20810208)
- [Lapatinib co-treated with sodium arsenite] results in increased apoptotic process, in Urothelium, Cell Line, Transformed (PMID 32890875)
- METTL3 protein affects the reaction [sodium arsenite affects apoptotic process], in HaCaT Cells (PMID 37061066)
- NFE2L1 protein alternative form inhibits the reaction [[sodium arsenite results in increased abundance of Arsenic] which results in increased apoptotic process], in HaCaT Cells (PMID 32188015)
- NFE2L2 protein affects the reaction [sodium arsenite results in decreased apoptotic process], in Bronchi, Epithelial Cells, Cell Line, Transformed (PMID 33261869)
- oxymatrine inhibits the reaction [sodium arsenite results in increased apoptotic process], in Hepatic Stellate Cells, Cell Line, Transformed (PMID 33241020)
- pterostilbene inhibits the reaction [sodium arsenite results in increased apoptotic process], in HaCaT Cells (PMID 31139082)
- sodium arsenite affects apoptotic process, in HaCaT Cells (PMID 37061066)
- sodium arsenite promotes the reaction [delphinidin results in increased apoptotic process], in HL-60 Cells (PMID 30125548)
- sodium arsenite results in decreased apoptotic process, in Bronchi, Epithelial Cells, Cell Line, Transformed (PMID 33261869)
- [[sodium arsenite results in increased abundance of Arsenic] which co-treated with ABT-737] results in increased apoptotic process, in Bronchi, Cell Line, Transformed (PMID 32802178)
- [sodium arsenite results in increased abundance of Arsenic] which results in increased apoptotic process, in HaCaT Cells (PMID 32188015)
- [sodium arsenite results in increased abundance of Arsenic] which results in increased apoptotic process, in Bronchi, Epithelial Cells, Cell Line, Transformed (PMID 33921748)
- sodium arsenite results in increased apoptotic process, in Prostate, Cell Line, Tumor (PMID 20810208)
- sodium arsenite results in increased apoptotic process, in Skin, Cell Line, Tumor (PMID 20390378)
- sodium arsenite results in increased apoptotic process, in Hep G2 Cells (PMID 23052196)
- sodium arsenite results in increased apoptotic process, in Epithelial Cells, Cell Line (PMID 26878773)
- sodium arsenite results in increased apoptotic process, in Keratinocytes, Cell Line, Transformed (PMID 23710286)
- sodium arsenite results in increased apoptotic process, in Breast, Cell Line, Tumor (PMID 25923732)
- sodium arsenite results in increased apoptotic process, in K562 Cells (PMID 21874239)
- sodium arsenite results in increased apoptotic process, in Bronchi, Epithelial Cells, Cell Line (PMID 29680375, 34798143)
- sodium arsenite results in increased apoptotic process, in B-Lymphocytes, Cell Line, Tumor (PMID 29039521)
- sodium arsenite results in increased apoptotic process, in Lung, Epithelial Cells, Cell Line (PMID 30738023)
- sodium arsenite results in increased apoptotic process, in Keratinocytes, Cell Line (PMID 30654086)
- sodium arsenite results in increased apoptotic process, in Liver, Cell Line (PMID 32506763)
- sodium arsenite results in increased apoptotic process, in Astrocytes, Cell Line, Tumor (PMID 33256086)
- sodium arsenite results in increased apoptotic process, in HaCaT Cells (PMID 31139082)
- sodium arsenite results in increased apoptotic process, in Hepatic Stellate Cells, Cell Line, Transformed (PMID 33241020)
- sodium arsenite results in increased apoptotic process, in A549 Cells (PMID 34798143)
- sodium arsenite results in increased apoptotic process, in Lymphocytes, Cell Line, Tumor (PMID 28586017)
- sodium arsenite results in increased apoptotic process, in Lung, Cell Line, Tumor (PMID 36958258)
- sodium arsenite results in increased apoptotic process, in HeLa Cells (PMID 35298964)
- sodium arsenite results in increased apoptotic process, in Human Umbilical Vein Endothelial Cells, Cell Line (PMID 38678786)
- sodium arsenite results in increased apoptotic process, in Ovary, Cell Line, Tumor (PMID 37762697)
- Sodium Selenite inhibits the reaction [sodium arsenite results in increased apoptotic process], in Skin, Cell Line, Tumor (PMID 20390378)
- [TNF protein co-treated with sodium arsenite] results in increased apoptotic process, in HeLa Cells (PMID 29479036)
- TNFRSF10B protein affects the reaction [sodium arsenite results in increased apoptotic process], in Liver, Cell Line (PMID 32506763)
- USP7 protein affects the reaction [[[ABT-737 co-treated with Benzo(a)pyrene] co-treated with [sodium arsenite results in increased abundance of Arsenic]] results in decreased apoptotic process], in Bronchi, Cell Line, Transformed (PMID 32802178)
- ZNF16 protein inhibits the reaction [sodium arsenite results in increased apoptotic process], in K562 Cells (PMID 21874239)
- ACSL4 protein affects the reaction [[sodium arsenite affects arachidonic acid metabolic process] which results in increased abundance of 5-hydroxy-6,8,11,14-eicosatetraenoic acid], in Fetus, Liver, Cell Line (PMID 32593899)
- MFN2 protein affects the reaction [[sodium arsenite affects arachidonic acid metabolic process] which results in increased abundance of 5-hydroxy-6,8,11,14-eicosatetraenoic acid], in Fetus, Liver, Cell Line (PMID 32593899)
- Rosiglitazone inhibits the reaction [[sodium arsenite affects arachidonic acid metabolic process] which results in increased abundance of 5-hydroxy-6,8,11,14-eicosatetraenoic acid], in Fetus, Liver, Cell Line (PMID 32593899)
- sodium arsenite affects arachidonic acid metabolic process, in Keratinocytes, Cell Line (PMID 29207610)
- sodium arsenite affects arachidonic acid metabolic process, in Fetus, Liver, Cell Line (PMID 32593899)
- [sodium arsenite affects arachidonic acid metabolic process] which results in increased abundance of 5-hydroxy-6,8,11,14-eicosatetraenoic acid, in Fetus, Liver, Cell Line (PMID 32593899)
- Ascorbic Acid inhibits the reaction [sodium arsenite results in increased ATP metabolic process], in U937 Cells (PMID 28703385)
- Ascorbic Acid inhibits the reaction [[sodium arsenite results in increased ATP metabolic process] which results in decreased abundance of Adenosine Triphosphate], in U937 Cells (PMID 28703385)
- [[Cadmium Chloride results in increased abundance of Cadmium] co-treated with [Mercuric Chloride results in increased abundance of Mercury]] promotes the reaction [[[sodium arsenite results in increased abundance of Arsenic] which affects ATP metabolic process] which results in decreased abundance of Adenosine Triphosphate], in Hep G2 Cells, Intracellular Space (PMID 33497711)
- Cyclosporine inhibits the reaction [sodium arsenite results in increased ATP metabolic process], in U937 Cells (PMID 28703385)
- Cyclosporine inhibits the reaction [[sodium arsenite results in increased ATP metabolic process] which results in decreased abundance of Adenosine Triphosphate], in U937 Cells (PMID 28703385)
- Rotenone inhibits the reaction [sodium arsenite results in increased ATP metabolic process], in U937 Cells (PMID 28703385)
- Rotenone inhibits the reaction [[sodium arsenite results in increased ATP metabolic process] which results in decreased abundance of Adenosine Triphosphate], in U937 Cells (PMID 28703385)
- sodium arsenite affects ATP metabolic process, in Hep G2 Cells (PMID 37894918)
- [sodium arsenite affects ATP metabolic process] which results in decreased abundance of Adenosine Triphosphate, in Hep G2 Cells (PMID 37894918)
- [sodium arsenite results in increased abundance of Arsenic] which affects ATP metabolic process, in Hep G2 Cells, Intracellular Space (PMID 33497711)
- [[sodium arsenite results in increased abundance of Arsenic] which affects ATP metabolic process] which results in decreased abundance of Adenosine Triphosphate, in Hep G2 Cells, Intracellular Space (PMID 33497711)
- sodium arsenite results in increased ATP metabolic process, in U937 Cells (PMID 28703385)
- [sodium arsenite results in increased ATP metabolic process] which results in decreased abundance of Adenosine Triphosphate, in U937 Cells (PMID 28703385)
- bafilomycin A1 inhibits the reaction [Curcumin promotes the reaction [[sodium arsenite results in increased autophagosome-lysosome fusion] which results in increased autolysosome]], in Bronchi, Epithelial Cells, Cell Line, Transformed (PMID 34758851)
- bafilomycin A1 inhibits the reaction [[sodium arsenite results in increased autophagosome-lysosome fusion] which results in increased autolysosome], in Bronchi, Epithelial Cells, Cell Line, Transformed (PMID 34758851)
- Curcumin promotes the reaction [[sodium arsenite results in increased autophagosome-lysosome fusion] which results in increased autolysosome], in Bronchi, Epithelial Cells, Cell Line, Transformed (PMID 34758851)
- NFE2L2 protein affects the reaction [Curcumin promotes the reaction [[sodium arsenite results in increased autophagosome-lysosome fusion] which results in increased autolysosome]], in Bronchi, Epithelial Cells, Cell Line, Transformed (PMID 34758851)
- NFE2L2 protein affects the reaction [[sodium arsenite results in increased autophagosome-lysosome fusion] which results in increased autolysosome], in Bronchi, Epithelial Cells, Cell Line, Transformed (PMID 34758851)
- [sodium arsenite results in increased abundance of arsenite] which results in increased autolysosome, in HaCaT Cells (PMID 31781319)
- [sodium arsenite results in increased autophagosome-lysosome fusion] which results in increased autolysosome, in Bronchi, Epithelial Cells, Cell Line, Transformed (PMID 34758851)
- [sodium arsenite results in increased autophagy] which results in increased autolysosome, in Bronchi, Epithelial Cells, Cell Line (PMID 35750204)
- Acetylcysteine inhibits the reaction [sodium arsenite results in increased autophagosome assembly], in Epithelial Cells, Cell Line, Transformed (PMID 26432159)
- MIR21 mRNA affects the reaction [sodium arsenite results in increased autophagosome assembly], in Liver, Cell Line (PMID 27107786)
- PTEN protein affects the reaction [MIR21 mRNA affects the reaction [sodium arsenite results in increased autophagosome assembly]], in Liver, Cell Line (PMID 27107786)
- [sodium arsenite results in increased abundance of arsenite] which results in increased autophagosome assembly, in HaCaT Cells (PMID 31781319)
- sodium arsenite results in increased autophagosome assembly, in Epithelial Cells, Cell Line, Transformed (PMID 26432159)
- sodium arsenite results in increased autophagosome assembly, in Liver, Cell Line (PMID 27107786, 28888487)
- sodium arsenite results in increased autophagosome assembly, in Hepatic Stellate Cells, Cell Line, Transformed (PMID 37505544)
- [sodium arsenite results in increased abundance of arsenite] which results in decreased autophagosome-lysosome fusion, in HaCaT Cells (PMID 31781319)
- sodium arsenite results in increased autophagosome-lysosome fusion, in Bronchi, Epithelial Cells, Cell Line, Transformed (PMID 34758851)
- [sodium arsenite results in increased autophagy] which results in increased autophagosome organization, in Human Umbilical Vein Endothelial Cells, Cell Line (PMID 38678786)
- 3-methyladenine inhibits the reaction [sodium arsenite results in increased autophagy], in Hepatic Stellate Cells, Cell Line, Transformed (PMID 38477077)
- Chloroquine promotes the reaction [sodium arsenite results in increased autophagy], in Hepatic Stellate Cells, Cell Line, Transformed (PMID 38477077)
- Curcumin promotes the reaction [sodium arsenite results in increased autophagy], in Bronchi, Epithelial Cells, Cell Line, Transformed (PMID 34758851)
- NFE2L2 protein affects the reaction [Curcumin promotes the reaction [sodium arsenite results in increased autophagy]], in Bronchi, Epithelial Cells, Cell Line, Transformed (PMID 34758851)
- NFE2L2 protein affects the reaction [sodium arsenite results in increased autophagy], in Bronchi, Epithelial Cells, Cell Line, Transformed (PMID 34758851)
- SESN2 protein affects the reaction [sodium arsenite results in increased autophagy], in Hepatic Stellate Cells, Cell Line, Transformed (PMID 38477077)
- [sodium arsenite results in increased abundance of Arsenic] which results in increased autophagy, in Bronchi, Epithelial Cells, Cell Line (PMID 32645460)
- sodium arsenite results in increased autophagy, in Liver, Cell Line (PMID 27107786)
- sodium arsenite results in increased autophagy, in Bronchi, Epithelial Cells, Cell Line (PMID 35750204)
- sodium arsenite results in increased autophagy, in Bronchi, Epithelial Cells, Cell Line, Transformed (PMID 34758851)
- sodium arsenite results in increased autophagy, in Hepatic Stellate Cells, Cell Line, Transformed (PMID 38477077)
- sodium arsenite results in increased autophagy, in Human Umbilical Vein Endothelial Cells, Cell Line (PMID 38678786)
- sodium arsenite inhibits the reaction [PARP1 protein results in increased base-excision repair], in Keratinocytes, Cells, Cultured (PMID 28552776)
- sodium arsenite results in decreased base-excision repair, in Keratinocytes, Cells, Cultured (PMID 28552776)
- sodium arsenite affects benzene metabolic process, in Hep G2 Cells (PMID 38734222)
- [sodium arsenite affects benzene metabolic process] which results in decreased abundance of 2,4-dichlorophenol, in Hep G2 Cells (PMID 38734222)
- [sodium arsenite affects benzene metabolic process] which results in increased abundance of 2,4-dichlorobenzoic acid, in Hep G2 Cells (PMID 38734222)
- [sodium arsenite affects benzene metabolic process] which results in increased abundance of biphenyl-indanone A, in Hep G2 Cells (PMID 38734222)
- [sodium arsenite affects benzene metabolic process] which results in increased abundance of bisphenol A, in Hep G2 Cells (PMID 38734222)
- [sodium arsenite affects benzene metabolic process] which results in increased abundance of Clorgyline, in Hep G2 Cells (PMID 38734222)
- [sodium arsenite affects benzene metabolic process] which results in increased abundance of desmedipham, in Hep G2 Cells (PMID 38734222)
- [sodium arsenite affects benzene metabolic process] which results in increased abundance of diflufenzopyr, in Hep G2 Cells (PMID 38734222)
- [sodium arsenite affects benzene metabolic process] which results in increased abundance of eprosartan, in Hep G2 Cells (PMID 38734222)
- [sodium arsenite affects benzene metabolic process] which results in increased abundance of Homogentisic Acid, in Hep G2 Cells (PMID 38734222)
- [sodium arsenite affects benzene metabolic process] which results in increased abundance of mandelonitrile, in Hep G2 Cells (PMID 38734222)
- [sodium arsenite affects benzene metabolic process] which results in increased abundance of Mefenamic Acid, in Hep G2 Cells (PMID 38734222)
- [sodium arsenite affects benzene metabolic process] which results in increased abundance of N-(2,3-dichloro-4-hydroxyphenyl)-1-methylcyclohexanecarboxamide, in Hep G2 Cells (PMID 38734222)
- [sodium arsenite affects benzene metabolic process] which results in increased abundance of picoxystrobin, in Hep G2 Cells (PMID 38734222)
- [sodium arsenite affects benzene metabolic process] which results in increased abundance of quizalofop, in Hep G2 Cells (PMID 38734222)
- [sodium arsenite results in increased abundance of Arsenic] which affects beta-catenin destruction complex, in Prostate, Cell Line, Tumor (PMID 39818140)
- [sodium arsenite results in increased abundance of Arsenic] which affects beta-catenin destruction complex, in PC-3 Cells (PMID 39818140)
- [[sodium arsenite results in increased abundance of Arsenic] which affects beta-catenin destruction complex] which results in increased phosphorylation of GSK3B protein, in Prostate, Cell Line, Tumor (PMID 39818140)
- [[sodium arsenite results in increased abundance of Arsenic] which affects beta-catenin destruction complex] which results in increased phosphorylation of GSK3B protein, in PC-3 Cells (PMID 39818140)
- Ascorbic Acid inhibits the reaction [sodium arsenite results in decreased C-5 methylation of cytosine], in Bronchi, Epithelial Cells, Cell Line, Transformed (PMID 33388378)
- Ascorbic Acid inhibits the reaction [[sodium arsenite results in decreased C-5 methylation of cytosine] which results in decreased abundance of 5-hydroxymethyl-2'-deoxycytidine], in Bronchi, Epithelial Cells, Cell Line, Transformed (PMID 33388378)
- sodium arsenite results in decreased C-5 methylation of cytosine, in Bronchi, Epithelial Cells, Cell Line, Transformed (PMID 33388378)
- [sodium arsenite results in decreased C-5 methylation of cytosine] which results in decreased abundance of 5-hydroxymethyl-2'-deoxycytidine, in Bronchi, Epithelial Cells, Cell Line, Transformed (PMID 33388378)
- sodium arsenite results in increased C-5 methylation of cytosine, in Bronchi, Epithelial Cells, Cell Line (PMID 31170415)
- TET1 protein inhibits the reaction [sodium arsenite results in decreased C-5 methylation of cytosine], in Bronchi, Epithelial Cells, Cell Line, Transformed (PMID 33388378)
- TET1 protein inhibits the reaction [[sodium arsenite results in decreased C-5 methylation of cytosine] which results in decreased abundance of 5-hydroxymethyl-2'-deoxycytidine], in Bronchi, Epithelial Cells, Cell Line, Transformed (PMID 33388378)
- TET2 protein inhibits the reaction [sodium arsenite results in decreased C-5 methylation of cytosine], in Bronchi, Epithelial Cells, Cell Line, Transformed (PMID 33388378)
- TET2 protein inhibits the reaction [[sodium arsenite results in decreased C-5 methylation of cytosine] which results in decreased abundance of 5-hydroxymethyl-2'-deoxycytidine], in Bronchi, Epithelial Cells, Cell Line, Transformed (PMID 33388378)
- [sodium arsenite results in increased abundance of Arsenic] which results in decreased calcium-dependent cysteine-type endopeptidase activity, in Lymphocytes, Cells, Cultured (PMID 31398423)
- [sodium arsenite results in increased abundance of arsenite] which results in decreased calmodulin-dependent protein phosphatase activity, in Jurkat Cells (PMID 22564430)
- sodium arsenite affects cAMP metabolic process, in Hep G2 Cells (PMID 38734222)
- [sodium arsenite affects cAMP metabolic process] which results in increased abundance of Cyclic AMP, in Hep G2 Cells (PMID 38734222)
- sodium arsenite affects carbohydrate metabolic process, in Hep G2 Cells (PMID 38734222)
- [sodium arsenite affects carbohydrate metabolic process] which results in decreased abundance of 2-deoxyribose 5-phosphate, in Hep G2 Cells (PMID 38734222)
- [sodium arsenite affects carbohydrate metabolic process] which results in decreased abundance of Acetylglucosamine, in Hep G2 Cells (PMID 38734222)
- [sodium arsenite affects carbohydrate metabolic process] which results in decreased abundance of chrysomycin A, in Hep G2 Cells (PMID 38734222)
- [sodium arsenite affects carbohydrate metabolic process] which results in decreased abundance of fructose-1-phosphate, in Hep G2 Cells (PMID 38734222)
- [sodium arsenite affects carbohydrate metabolic process] which results in decreased abundance of fructose-6-phosphate, in Hep G2 Cells (PMID 38734222)
- [sodium arsenite affects carbohydrate metabolic process] which results in decreased abundance of galactose-1-phosphate, in Hep G2 Cells (PMID 38734222)
- [sodium arsenite affects carbohydrate metabolic process] which results in decreased abundance of gluconic acid, in Hep G2 Cells (PMID 38734222)
- [sodium arsenite affects carbohydrate metabolic process] which results in decreased abundance of glucosamine 6-phosphate, in Hep G2 Cells (PMID 38734222)
- [sodium arsenite affects carbohydrate metabolic process] which results in decreased abundance of glyceric acid, in Hep G2 Cells (PMID 38734222)
- [sodium arsenite affects carbohydrate metabolic process] which results in decreased abundance of mannosamine, in Hep G2 Cells (PMID 38734222)
- [sodium arsenite affects carbohydrate metabolic process] which results in decreased abundance of N-Acetylneuraminic Acid, in Hep G2 Cells (PMID 38734222)
- [sodium arsenite affects carbohydrate metabolic process] which results in decreased abundance of psicose, in Hep G2 Cells (PMID 38734222)
- [sodium arsenite affects carbohydrate metabolic process] which results in decreased abundance of ribose-5-phosphate, in Hep G2 Cells (PMID 38734222)
- [sodium arsenite affects carbohydrate metabolic process] which results in decreased abundance of Sucrose, in Hep G2 Cells (PMID 38734222)
- [sodium arsenite affects carbohydrate metabolic process] which results in increased abundance of arabitol, in Hep G2 Cells (PMID 38734222)
- [sodium arsenite affects carbohydrate metabolic process] which results in increased abundance of Cyclic ADP-Ribose, in Hep G2 Cells (PMID 38734222)
- [sodium arsenite affects carbohydrate metabolic process] which results in increased abundance of Kanamycin, in Hep G2 Cells (PMID 38734222)
- [sodium arsenite affects carbohydrate metabolic process] which results in increased abundance of N-acetylgalactosaminitol, in Hep G2 Cells (PMID 38734222)
- [sodium arsenite affects carbohydrate metabolic process] which results in increased abundance of thiamet G, in Hep G2 Cells (PMID 38734222)
- sodium arsenite affects carboxylic acid metabolic process, in Hep G2 Cells (PMID 38734222)
- [sodium arsenite affects carboxylic acid metabolic process] which results in decreased abundance of 4-hydroxyphenyllactic acid, in Hep G2 Cells (PMID 38734222)
- [sodium arsenite affects carboxylic acid metabolic process] which results in decreased abundance of fosamine, in Hep G2 Cells (PMID 38734222)
- [sodium arsenite affects carboxylic acid metabolic process] which results in increased abundance of alpha-hydroxyglutarate, in Hep G2 Cells (PMID 38734222)
- [sodium arsenite affects carboxylic acid metabolic process] which results in increased abundance of alpha-ketoisocaproic acid, in Hep G2 Cells (PMID 38734222)
- [sodium arsenite affects carboxylic acid metabolic process] which results in increased abundance of Methomyl, in Hep G2 Cells (PMID 38734222)
- [sodium arsenite affects carboxylic acid metabolic process] which results in increased abundance of propionic acid, in Hep G2 Cells (PMID 38734222)
- [sodium arsenite affects carboxylic acid metabolic process] which results in increased abundance of sertraline carbamoyl-O-glucuronide, in Hep G2 Cells (PMID 38734222)
- [sodium arsenite affects carboxylic acid metabolic process] which results in increased abundance of Succinic Acid, in Hep G2 Cells (PMID 38734222)
- sodium arsenite results in decreased carnitine biosynthetic process, in Keratinocytes, Cell Line (PMID 29207610)
- Calcitriol inhibits the reaction [sodium arsenite results in increased cell activation], in Hepatic Stellate Cells, Cell Line, Transformed (PMID 37968493)
- sodium arsenite results in increased cell activation, in Hepatic Stellate Cells, Cell Line, Transformed (PMID 35850069, 37968493)
- [sodium arsenite results in increased cell activation] which results in increased expression of ACTA2 protein, in Hepatic Stellate Cells, Cell Line, Transformed (PMID 37968493)
- [sodium arsenite results in increased cell activation] which results in increased expression of TGFB1 protein, in Hepatic Stellate Cells, Cell Line, Transformed (PMID 37968493)
- [sodium arsenite results in increased cell activation] which results in increased expression of VIM protein, in Hepatic Stellate Cells, Cell Line, Transformed (PMID 37968493)
- VDR protein affects the reaction [[sodium arsenite results in increased cell activation] which results in increased expression of TGFB1 protein], in Hepatic Stellate Cells, Cell Line, Transformed (PMID 37968493)
- VDR protein affects the reaction [[sodium arsenite results in increased cell activation] which results in increased expression of VIM protein], in Hepatic Stellate Cells, Cell Line, Transformed (PMID 37968493)
- 3-methyladenine inhibits the reaction [sodium arsenite results in increased cell-cell adhesion], in Hepatic Stellate Cells, Cell Line, Transformed (PMID 38477077)
- Chloroquine inhibits the reaction [sodium arsenite results in increased cell-cell adhesion], in Hepatic Stellate Cells, Cell Line, Transformed (PMID 38477077)
- KDM1A protein affects the reaction [sodium arsenite results in increased cell-cell adhesion], in Hepatic Stellate Cells, Cell Line, Transformed (PMID 38477077)
- NFE2L2 protein affects the reaction [[sodium arsenite results in increased abundance of arsenite] which results in increased cell-cell adhesion], in HaCaT Cells (PMID 31781319)
- [sodium arsenite results in increased abundance of arsenite] which results in increased cell-cell adhesion, in HaCaT Cells (PMID 31781319)
- [sodium arsenite results in increased abundance of arsenite] which results in increased cell-cell adhesion, in Epidermis, Keratinocytes, Cell Line, Transformed (PMID 32076005)
- sodium arsenite results in increased cell-cell adhesion, in Hepatic Stellate Cells, Cell Line, Transformed (PMID 38477077)
- SQSTM1 protein affects the reaction [[sodium arsenite results in increased abundance of arsenite] which results in increased cell-cell adhesion], in HaCaT Cells (PMID 31781319)
- U 0126 inhibits the reaction [[sodium arsenite results in increased abundance of arsenite] which results in increased cell-cell adhesion], in Epidermis, Keratinocytes, Cell Line, Transformed (PMID 32076005)
- MALAT1 mRNA affects the reaction [[[sodium arsenite results in increased abundance of arsenite] which results in increased cell-cell signaling via exosome] which results in decreased expression of MIR26B mRNA], in Hepatocytes, Cell Line (PMID 31513886)
- MALAT1 mRNA affects the reaction [[[sodium arsenite results in increased abundance of arsenite] which results in increased cell-cell signaling via exosome] which results in increased expression of ACTA2 protein], in Hepatocytes, Cell Line (PMID 31513886)
- MALAT1 mRNA affects the reaction [[[sodium arsenite results in increased abundance of arsenite] which results in increased cell-cell signaling via exosome] which results in increased expression of PCNA protein], in Hepatocytes, Cell Line (PMID 31513886)
